Organism: Homo sapiens

Regulation collected from pathway and interaction resources:
1. HNF4A (Hepatocyte nuclear factor 4-alpha) acts on [this gene product] [SPIKE; PMID 18163890]
2. Transcription factors without a cited paper, each regulates transcription of [this gene product]: HNF4A [PAZAR, TFe, DoRothEA confidence A]

Intercellular roles and location: intracellular

Target: EFHD1
Identifier: Q9BUP0
Protein name: EF-hand domain-containing protein D1